EMT2 (SGD:S000006666)
Organism: Saccharomyces cerevisiae S288C
Type: Gene Ontology causal activity model

Annotated activities:
- EMT2 acts in translational elongation [curator inference: PMID 9023104]
- EMT2 has triplet codon-amino acid adaptor activity [match to sequence model: PMID 9023104]
Other statements:
- EMT2 (located in cytosol) [curator inference: PMID 9023104]